conversion of succinate to propanoate (MetaCyc pathway; reactions matched in BKMS-react)

1. (R)-methylmalonyl-CoA = succinyl-CoA
   enzyme: methylmalonyl-CoA mutase (EC 5.4.99.2) [Homo sapiens MMUT; Mus musculus Mmut; Escherichia coli K-12 scpA]; ethylmalonyl-CoA mutase (EC 5.4.99.63); 2-hydroxyisobutanoyl-CoA mutase (EC 5.4.99.64)
   note: natural substrates
   ids: KEGG R00833; MetaCyc METHYLMALONYL-COA-MUT-RXN; SABIO-RK 10453,1174; BRENDA BR249,BS380077,BS390473
2. propanoyl-CoA + succinate = propanoate + succinyl-CoA
   enzyme: propionate CoA-transferase (EC 2.8.3.1); succinyl-CoA:acetate CoA-transferase (EC 2.8.3.18); propanoyl-CoA:succinate CoA transferase (EC 2.8.3.27) [Escherichia coli K-12 scpC]
   note: natural substrates
   ids: MetaCyc RXN0-268; SABIO-RK 14385; BRENDA BR53428
3. methylmalonyl-CoA = propionyl-CoA + CO2
   enzyme:  (EC 4.1.1); malonyl-CoA decarboxylase (EC 4.1.1.9) [Homo sapiens MLYCD; Mus musculus Mlycd]; ethylmalonyl-CoA decarboxylase (EC 4.1.1.94) [Homo sapiens ECHDC1; Mus musculus Echdc1];  (EC 4.1.1.M5); propionyl-CoA carboxylase (EC 6.4.1.3) [Homo sapiens PCCA, PCCB; Mus musculus Pcca, Pccb; Bacillus subtilis subsp. subtilis str. 168 yqjD]; carboxymethylproline synthase (EC 2.3.1.226)
   note: Malonyl-CoA decarboxylase (EryM, Saccharopolyspora erythraea); natural substrates
   ids: KEGG R00923,R05373; MetaCyc METHYLMALONYL-COA-DECARBOXYLASE-RXN,RXN0-310; SABIO-RK 1243,4979; BRENDA BS1620,BS410118
Gene names in square brackets are Swiss-Prot proteins with that EC number.